GPAT5, glycerol-3-phosphate acyltransferase 5 (Arabidopsis thaliana)

Lipid-related gene in the LIPID MAPS Proteome Database (LMP010414). Gene ID 820316. UniProt Q9CAY3.

Synonyms: ATGPAT5; glycerol-3-phosphate acyltransferase 5; GLYCEROL-3-PHOSPHATE ACYLTRANSFERASE 5; GPAT5
Alternate names: glycerol-3-phosphate acyltransferase 5
EC Number: 2.3.1.15
Summary: Encodes a protein with glycerol-3-phosphate acyltransferase activity, involved in the biosynthesis of suberin polyester.
Biophysicochemical Properties: Kinetic parameters: Vmax=86.85 pmol/min/mg enzyme {ECO:0000269 PubMed:12897259};
Catalytic Activity: Acyl-CoA + sn-glycerol 3-phosphate = CoA + 1- acyl-sn-glycerol 3-phosphate. {ECO:0000269 PubMed:12897259}.
Function: Esterifies acyl-group from acyl-ACP to the sn-1 position of glycerol-3-phosphate, an essential step in glycerolipid biosynthesis.
Pathway: Phospholipid metabolism; CDP-diacylglycerol biosynthesis; CDP-diacylglycerol from sn-glycerol 3-phosphate: step 1/3.
Similarity: Belongs to the GPAT/DAPAT family. {ECO:0000305}.
Subcellular Location: Membrane {ECO:0000305}; Multi-pass membrane protein {ECO:0000305}.
Tissue Specificity: Weakly or not expressed in roots, leaves, seedlings, developing siliques and flower buds. {ECO:0000269 PubMed:12897259}.
KEGG pathways: Glycerolipid metabolism; Glycerophospholipid metabolism; Metabolic pathways
GO function: glycerol-3-phosphate 2-O-acyltransferase activity (IDA); glycerol-3-phosphate O-acyltransferase activity (IEA)
GO process: CDP-diacylglycerol biosynthetic process (IEA); suberin biosynthetic process (IMP)
GO component: integral component of membrane (IEA)
Domains: Phospholipid/glycerol acyltransferase